Left side:
- D-glucose [D-glucopyranose] (outside): CHEBI:4167; formula C6H12O6, charge 0; SMILES OC[C@H]1OC(O)[C@H](O)[C@@H](O)[C@@H]1O
- ATP [ATP(4−)]: CHEBI:30616; formula C10H12N5O13P3, charge -4; SMILES Nc1ncnc2c1ncn2[C@@H]1O[C@H](COP(=O)([O-])OP(=O)([O-])OP(=O)([O-])[O-])[C@@H](O)[C@H]1O
- H2O [water]: CHEBI:15377; formula H2O, charge 0; SMILES O
Right side:
- D-glucose [D-glucopyranose] (inside): CHEBI:4167; formula C6H12O6, charge 0; SMILES OC[C@H]1OC(O)[C@H](O)[C@@H](O)[C@@H]1O
- ADP [ADP(3−)]: CHEBI:456216; formula C10H12N5O10P2, charge -3; SMILES Nc1ncnc2c1ncn2[C@@H]1O[C@H](COP(=O)([O-])OP(=O)([O-])[O-])[C@@H](O)[C@H]1O
- phosphate [hydrogenphosphate]: CHEBI:43474; formula HO4P, charge -2; SMILES O=P([O-])([O-])O
- H(+) [hydron]: CHEBI:15378; formula H, charge 1; SMILES [H+]
Reaction SMILES (left to right): OC[C@H]1OC(O)[C@H](O)[C@@H](O)[C@@H]1O.NC1=NC=NC2=C1N=CN2[C@@H]1O[C@H](COP(=O)([O-])OP(=O)([O-])OP(=O)([O-])[O-])[C@@H](O)[C@H]1O.[H]O[H]>>OC[C@H]1OC(O)[C@H](O)[C@@H](O)[C@@H]1O.NC1=NC=NC2=C1N=CN2[C@@H]1O[C@H](COP(=O)([O-])OP(=O)([O-])[O-])[C@@H](O)[C@H]1O.O=P([O-])([O-])O.[H+]
Status: approved, transport across a membrane, chemically balanced.

Enzymes curated in Swiss-Prot (2 proteins, 2 organisms):
- Haloferax volcanii (strain ATCC 29605 / DSM 3757 / JCM 8879 / NBRC 14742 / NCIMB 2012 / VKM B-1768 / DS2) (Halobacterium volcanii): tsgD13, Glucose import ATP-binding protein TsgD13 (D4GPW3; physiological direction left-to-right; curator inference; PMID:10430572)
- Saccharolobus solfataricus (strain ATCC 35092 / DSM 1617 / JCM 11322 / P2) (Sulfolobus solfataricus): glcV, Glucose import ATP-binding protein GlcV (Q97UY8; physiological direction left-to-right; curator inference; PMID:10400586)

Literature: PMID:12823973, PMID:10400586, PMID:11260467

These participants make up RHEA:60184: D-glucose(out) + ATP + H2O = D-glucose(in) + ADP + phosphate + H(+)
Cross-references: MetaCyc TRANS-RXN-320
